cdkn2aip (ZFIN:ZDB-GENE-041010-188)
Organism: Danio rerio
Type: Gene Ontology causal activity model

Annotated activities:
- cdkn2aip acts causally upstream of or within positive regulation of canonical Wnt signaling pathway [mutant phenotype: PMID 28417011]